Organism: Lactobacillus delbrueckii subsp. bulgaricus (strain ATCC 11842 / DSM 20081 / BCRC 10696 / JCM 1002 / NBRC 13953 / NCIMB 11778 / NCTC 12712 / WDCM 00102 / Lb 14)

Member: Phosphate acyltransferase, gene plsX (Ldb1388), UniProt Q1G9J9, EC 2.3.1.274
  a fatty acyl-[ACP] + phosphate = an acyl phosphate + holo-[ACP] [RHEA:42292]
  Location: Cytoplasm
  Function: Catalyzes the reversible formation of acyl-phosphate (acyl-PO(4)) from acyl-[acyl-carrier-protein] (acyl-ACP). This enzyme utilizes acyl-ACP as fatty acyl donor, but not acyl-CoA.
  Evidence for the pathway: by sequence model

Pathway: phospholipid metabolism (lipid metabolism) in Lactobacillus delbrueckii subsp. bulgaricus (strain ATCC 11842 / DSM 20081 / BCRC 10696 / JCM 1002 / NBRC 13953 / NCIMB 11778 / NCTC 12712 / WDCM 00102 / Lb 14).
